# LexA regulon

Organism: Blastopirellula marina DSM 3645
Source: RegPrecise 3
Regulator type: Transcription factor
Regulation mode: repressor
Size: 3 genes in 3 operons
Method: comparative genomics reconstruction; positions are relative to the first gene's start codon

Regulated operons:
- hsdR. Site: CCCAAACTCCTTTCGGG at -62 (score 5.1). Genes: hsdR (DSM3645_05635): Type I restriction-modification system, restriction subunit R (EC 3.1.21.3).
- recO. Site: TTCGACGTGATGTCGGG at -157 (score 4.5). Genes: recO (DSM3645_07700): DNA recombination and repair protein RecO.
- recA. Site: CGCGAAAAAATTTTGGG at -196 (score 4.4). Genes: recA (DSM3645_17620): Recombinase A.

Biological process: SOS response
Effector: DNA damage
Regulator family: LexA
Regulator locus tag: DSM3645_18051
Regulog: LexA - Planctomycetes
